# Sodium picosulfate
KEGG drug group DG00072

## Class
- Gastrointestinal agent
- DG01770  Laxative

## Members
- C13072  Sodium picosulfate
- D01612  Sodium picosulfate hydrate (JP18)  <JP>

## Comment
- ATC code: A06AB08
